Physiome JSim model: BTEX10_OscillatingFlow_0

MODEL FOR VALIDATING BTEX10_OscillatingFlow DIAGRAM:
Variable Fixed Pipe Variable Volume V1(t) Volume Vm Volume V2(t) ---------- ---------- ( ) _____________________ ( ) ( C1(t) <----> COMPARTMENT PIPE <---> C2(t) ) ( ) ______________________( ) ---------- ----------
Flow = A*sin(k*t),
This model consists of a stirred tank with variable volume, a stirred tank with fixed volume, and a third stirred tank with variable volume. Material sloshes back and forth between the two stirred tanks with variable volumes through the middle stirred tank (compartment model of pipe).


Rules and equations
- F = A * sin(k * time)
- FluxVolume = A / k * 2
- V10 = {a1 if a1 > 1; otherwise 2} * FluxVolume
- V20 = {a2 if a2 > 1; otherwise 2} * FluxVolume
- d(V1)/dt = F * (-1)
- d(V2)/dt = F
- C1 = A1 / V1
- C2 = A2 / V2
- Cm = Am / Vm
- d(A1)/dt = {F * A1 / V1 * (-1) if F > 0; otherwise F * Am / Vm * (-1)}
- d(A2)/dt = {F * Am / Vm if F > 0; otherwise F * A2 / V2}
- d(Am)/dt = Vm * {F / Vm * (A1 / V1 - Am / Vm) if F > 0; otherwise F / Vm * (A2 / V2 - Am / Vm) * (-1)}

Parameters
Am0 = 0 mmol; A2 mmol; A1 mmol; V2 ml; V1 ml; A10 = 1 mmol; A = 0.1 ml/sec; k = 1 sec^-1; Am mmol; A20 = 0 mmol; Vm = 0.1 ml; a2 = 2
a1 = 5

Initial assignments
- V2 = V20
- A1 = A10
- A2 = A20
- Am = Am0
- V1 = V10